Pathway: dibenzothiophene degradation
Organism: Mycolicibacterium goodii (Mycobacterium goodii)

Class: Sulfur metabolism

Member: Dibenzothiophene monooxygenase, gene dszC, UniProt B2CML6, EC 1.14.14.21
  dibenzothiophene + 2 FMNH2 + 2 O2 = dibenzothiophene 5,5-dioxide + 2 FMN + 2 H2O + 2 H(+) [RHEA:49072] PMID:19144512
  dibenzothiophene + FMNH2 + O2 = dibenzothiophene 5-oxide + FMN + H2O + H(+) [RHEA:49076] PMID:19144512
  dibenzothiophene 5-oxide + FMNH2 + O2 = dibenzothiophene 5,5-dioxide + FMN + H2O + H(+) [RHEA:49080] PMID:19144512
  Regulation: Inhibited at high concentrations of FMN or FAD.
  Location: Cytoplasm
  Evidence for the pathway: curator inference (PMID:19144512)
Member: NADH:FMN oxidoreductase, gene dszD, UniProt B6CDL6, EC 1.5.1.37, 1.5.1.42
  FMNH2 + NAD(+) = FMN + NADH + 2 H(+) [RHEA:21620] PMID:19144512
  FADH2 + NAD(+) = FAD + NADH + 2 H(+) [RHEA:30147] PMID:19144512
  Location: Cytoplasm
  Evidence for the pathway: curator inference (PMID:19144512)
